Organism: Homo sapiens
Source: UniProt keyword, keyword

Members (45):
ACBD6, ATP13A2, ATP1A3, ATP6AP2, ATXN2, CHCHD2, COQ2, DCTN1, DNAJC13, DNAJC6, EIF4G1, FBXO7, GBA1, GCH1, GIGYF2, HTRA2, LRRK2, MAPT, NR4A2, PARK7, PINK1, PLA2G6, PRKN, PRKRA, PSAP, PTPA, PTRHD1, RAB32, SLC18A2, SLC30A10, SLC39A14, SLC6A3, SNCA, SNCAIP, SYNJ1, TAF1, TH, TMEM175, TMEM230, TRPM7, UCHL1, UQCRC1, VPS13C, VPS35, WARS2

Category: Parkinsonism